Cadmium hijacks the high zinc response by binding and activating the HIZR-1 nuclear receptor
Cadmium hijacks the high zinc response by binding and activating the HIZR-1 nuclear receptor. Brian J. Earley, et al. Proc Natl Acad Sci U S A. 2021 Oct 19;118(42):e2022649118. PMC8594570, F7

The hizr-1/HZA pathway promotes high zinc detoxification, the pcs-1/phytochelatin pathway promotes cadmium detoxification, and the mek-1/sek-1 kinase pathway promotes both high zinc and cadmium detoxification. (A) Molecular model of the transcriptional response to cadmium. Dietary cadmium (Cd) enters intestinal cells, binds the ligand-binding domain of HIZR-1, and promotes nuclear accumulation, HZA enhancer binding, and transcriptional activation of hizr-1–dependent genes. Cadmium activates transcription of additional genes independent of HIZR-1 by an undefined mechanism. (B) HIZR-1 can directly bind zinc, and the Zn/HIZR-1 complex activates cdf-2 and ttm-1 to promote zinc detoxification. Cadmium can also directly bind HIZR-1, and the Cd/HIZR-1 complex also activates cdf-2 and ttm-1. pcs-1 promotes formation of phytochelatin, which can directly bind cadmium, leading to cadmium detoxification. The mek-1/sek-1 pathway can promote both high zinc and cadmium detoxification. The dotted line from HIZR-1 to mtl-1 mtl-2 indicates that this pathway may promote cadmium detoxification in a manner redundant with pcs-1.
